XMP biosynthesis via salvage pathway in Bacillus anthracis

Class: Purine metabolism

Sub-pathway: XMP from xanthine
Step 1 of 1: Xanthine phosphoribosyltransferase, gene xpt (BA_1591), UniProt Q81SQ5, EC 2.4.2.22
  XMP + diphosphate = xanthine + 5-phospho-alpha-D-ribose 1-diphosphate [RHEA:10800]
  Location: Cytoplasm
  Function: Converts the preformed base xanthine, a product of nucleic acid breakdown, to xanthosine 5'-monophosphate (XMP), so it can be reused for RNA or DNA synthesis.
  Evidence for the pathway: by sequence model
